A drug

Properties
* Formula: C538H833N145O171S13
* Exact mass: 12476.7313
* Mol weight: 12485.11

Efficacy
* Ovulation inducing agent, Follicle stimulating hormone receptor agonist

Targets
* FSHR

Pathways of the targets
* Neuroactive ligand-receptor interaction (hsa04080)
* Ovarian steroidogenesis (hsa04913)

Interactions
* Drug interaction

This drug is Follitropin beta (genetical recombination) (JAN).
KEGG drug D04430
Also called: Follistim (TN); Puregon (TN)

Classification
* Anatomical Therapeutic Chemical (ATC) classification > G GENITO URINARY SYSTEM AND SEX HORMONES > G03 SEX HORMONES AND MODULATORS OF THE GENITAL SYSTEM > G03G GONADOTROPINS AND OTHER OVULATION STIMULANTS > G03GA Gonadotropins > G03GA06 Follitropin beta
* USP drug classification > Hormonal Agents, Stimulant/Replacement/Modifying (Pituitary) > Follitropin Beta
* USP drug classification > Infertility Agents > Follitropin Beta
* Therapeutic category of drugs in Japan > 2  Agents affecting individual organs > 24  Hormones > 241  Pituitary hormone preparations > 2413  Gonadotropic hormones
* Target-based classification of drugs > G Protein-coupled receptors > Rhodopsin family > Follicle stimulating hormone > FSHR
* New drug approvals in Europe [br08329.html] > European public assessment reports (EPAR) authorised medicine
* New drug approvals in Japan [br08318.html] > Drugs with new active ingredients

Comment
* Componet of Follitropin alfa/beta
* Therapeutic category: 2413
* ATC code: G03GA06
* Product: D04430<JP/US>

Cross-references
* CAS: 110909-60-9
* PubChem: 17398106
